hydroxycinnamoylputrescine biosynthetic gene cluster from Oryza sativa Japonica Group (MIBiG BGC0002622)

Organism: Oryza sativa Japonica Group (NCBI taxon 39947)
Biosynthetic class: other
Locus: AP014965.1, positions 21409013-21465464. Evidence linking the locus to the compound: Heterologous expression; Knock-out studies
Annotation: completeness unknown, quality questionable.

Compounds
hydroxycinnamoylputrescine

Genes, in cluster order
Os09g0543400 (OSNPB_090543400, BAT09224.1; 428 aa, - strand). predicted role: biosynthetic, additional; domains Orn_Arg_deC_N, Orn_DAP_Arg_deC
Os09g0543900 (OSNPB_090543900, BAT09225.1; 437 aa, + strand). predicted role: biosynthetic, additional; domains Transferase
Os09g0544000 (OSNPB_090544000, BAT09226.1; 452 aa, + strand). predicted role: biosynthetic, additional; domains Transferase

References: doi:10.1016/j.scib.2021.06.014